quinolinate(2-) (Homo sapiens): relations recorded in Recon X
The pairs below are inferred automatically from reactions and complexes. Any citations are for those, not for the pair itself.

quinolinate(2-) is produced from cis,cis-2-amino-3-(3-oxoprop-1-enyl)but-2-enedioate [PMID 12140278].